Callicarpone
KEGG compound C09067

Properties:
* Formula: C20H28O4
* Exact mass: 332.1988
* Mol weight: 332.43

Classification:
* Phytochemical compounds > Terpenoids > Diterpenoids (C20) > Clerodanes

Cross-references:
* CAS: 5938-11-4
* PubChem: 11259
* ChEBI: 3321
* KNApSAcK: C00003408
* NIKKAJI: J16.100D
